STIM1 (stromal interaction molecule 1)
Signalling relations curated in SPIKE. Organism: Homo sapiens.

Interacts with: STIM2 (Y2H) [PMID 11463338, 17145710]; KRIT1 [PMID 18484746]; ORAI1 (IP) [PMID 19249086]